Relations of Homo sapiens PABPC1 in Comparative Toxicogenomics Database, through Pathway Commons
This database curates links between chemicals and genes. Its gene-to-gene pairs are inferred by rule, often only because both genes are linked to the same chemical, so the cited papers may not show a direct effect.

PABPC1 has its expression controlled by INS [PMID 28628672].
PABPC1 has its state changed by OGA.
PABPC1 is affected by (-)-epigallocatechin 3-gallate [PMID 22079256, 31195006]; 17beta-hydroxy-17-methylestra-4,9,11-trien-3-one [PMID 17220478]; 2,4,6-tribromophenol [PMID 31675489]; 2,4-dibromophenyl 2,4,6-tribromophenyl ether [PMID 31675489]; 3-isobutyl-1-methyl-7H-xanthine [PMID 28628672]; 4,4'-sulfonyldiphenol [PMID 28628672, 34186270]; Amino Acids [PMID 25940091]; Arsenic [PMID 25304211]; Bisphenol B [PMID 34186270]; CD437 [PMID 12958071]; CGP 52608 [PMID 28238834]; Delta(9)-tetrahydrocannabinol [PMID 29691375]; Vitamin E [PMID 19244175]; acrolein [PMID 32699268, 32845096]; alpha-pinene [PMID 32699268]; aristolochic acid A [PMID 33212167]; bisphenol A [PMID 28628672, 30903817, 34186270]; bisphenol F [PMID 28628672, 34186270]; caffeine [PMID 35688186]; chloropicrin [PMID 26352163]; cisplatin [PMID 27594783]; dexamethasone [PMID 28628672]; disodium selenite [PMID 18175754]; doxorubicin [PMID 29803840]; enzyme inhibitor [PMID 23301498].
PABPC1 is affected by indometacin [PMID 28628672]; ivermectin [PMID 32959892]; lead(0) [PMID 28903495]; menadione [PMID 20044591]; ozone [PMID 32699268, 32845096]; pateamine [PMID 16951406]; potassium chromate [PMID 22079256]; ribonucleotide; sirolimus [PMID 25940091]; sodium arsenite [PMID 16951406]; sunitinib [PMID 31533062]; valproic acid [PMID 29154799]; volatile organic compound [PMID 32699268].
PABPC1 is in a complex with EIF4G1 [PMID 10205060]; LARP1 [PMID 26735137]; NDRG1; RORA.